Organism: Homo sapiens

Regulation collected from pathway and interaction resources:
TRDMT1 (tRNA (cytosine(38)-C(5))-methyltransferase) inhibits [this gene product] [SPIKE; PMID 19308066]

Intercellular roles and location: intracellular, transmembrane

Target: CCPG1
Identifier: Q9ULG6
Protein name: Cell cycle progression protein 1